MNXR133006: reaction in the MetaNetX namespace

Reaction: mandelonitrile (MNXM1106178) + H2O (WATER) = Mandelaldoxime (MNXM168291)
Mass and charge balanced.
Compounds:
- mandelonitrile (MNXM1106178; chebi:16910), C8H7NO, charge 0, SMILES N#CC(O)C1=CC=CC=C1
- H2O (WATER; mnx:WATER), H2O, charge 0, SMILES [H]O[H]
- Mandelaldoxime (MNXM168291; sabiorkM:20857), C8H9NO2, charge 0, SMILES O/N=C/C(O)C1=CC=CC=C1
EC numbers: 4.3.1

The same reaction in each source database:
- SABIO-RK 6862: Mandelaldoxime = H2O + Mandelonitrile
